Pathway figure: Robustness and Plasticity of Metabolic Pathway Flux among Uropathogenic Isolates of Pseudomonas aeruginosa
Paper: Robustness and Plasticity of Metabolic Pathway Flux among Uropathogenic Isolates of Pseudomonas aeruginosa . Antje Berger, et al. PLoS One. 2014;9(4):e88368. PMC3977821, F2

Caption: For exclusive use of the ED pathway for glucose catabolism, the contribution of PEP carboxylase resulted in low 13C-enrichment of oxaloacetate (deduced from aspartate), whereas the 13C accumulated in pyruvate (alanine), which creates an excess of its single-labeled (M1) mass isotopomer (green region). In contrast, the action of pyruvate carboxylase reduced and increased the levels of pyruvate and oxaloacetate (orange region), respectively. This allowed for discrimination between these enzymes according to the combined labeling of the two molecules. Prior to inspection, the 13C-labelling data were corrected for the contribution of natural isotopes .
